Reaction: UDPglucuronate + N-Hydroxyamino-1-methyl-6-phenylimidazo(4,5-b)pyridine <-> N-Hydroxyamino-1-methyl-6-phenylimidazo(4,5-b)pyridine-N3-glucuronide (SABIO-RK)

Homo sapiens: glucuronosyltransferase (EC 2.4.1.17). Source: Human UDP-glucuronosyltransferase 1A1 is the primary enzyme responsible for the N-glucuronidation of N-hydroxy-PhIP in vitro (PMID 15310245).
  UDPglucuronate + N-Hydroxyamino-1-methyl-6-phenylimidazo(4,5-b)pyridine => N-Hydroxyamino-1-methyl-6-phenylimidazo(4,5-b)pyridine-N3-glucuronide; rate law Michaelis-Menten; recombinant; pH 7.5, 37 °C; concentration(N-Hydroxyamino-1-methyl-6-phenylimidazo(4,5-b)pyridine) 5e-07 to 0.0005 M, Vmax 1.667e-06 mol s^-1 g^-1, kcat 0.09333 s^-1, Km(N-Hydroxyamino-1-methyl-6-phenylimidazo(4,5-b)pyridine-N3-glucuronide) 0.000197 M
  UDPglucuronate + N-Hydroxyamino-1-methyl-6-phenylimidazo(4,5-b)pyridine => N-Hydroxyamino-1-methyl-6-phenylimidazo(4,5-b)pyridine-N3-glucuronide; tissue liver; rate law Michaelis-Menten; recombinant; pH 7.5, 37 °C; concentration(N-Hydroxyamino-1-methyl-6-phenylimidazo(4,5-b)pyridine) 5e-07 to 0.0005 M, Vmax 2.167e-06 mol s^-1 g^-1, kcat 0.115 s^-1, Km(N-Hydroxyamino-1-methyl-6-phenylimidazo(4,5-b)pyridine-N3-glucuronide) 2.5e-05 M
Homo sapiens: glucuronosyltransferase (EC 2.4.1.17), UGT1A4 (Q0VAJ1). Source: Human UDP-glucuronosyltransferase 1A1 is the primary enzyme responsible for the N-glucuronidation of N-hydroxy-PhIP in vitro (PMID 15310245).
  UDPglucuronate + N-Hydroxyamino-1-methyl-6-phenylimidazo(4,5-b)pyridine => N-Hydroxyamino-1-methyl-6-phenylimidazo(4,5-b)pyridine-N3-glucuronide; tissue liver; rate law Michaelis-Menten; recombinant; pH 7.5, 37 °C; Km(N-Hydroxyamino-1-methyl-6-phenylimidazo(4,5-b)pyridine-N3-glucuronide) 0.000177 M, concentration(N-Hydroxyamino-1-methyl-6-phenylimidazo(4,5-b)pyridine) 5e-07 to 0.0005 M, kcat 0.085 s^-1, Vmax 1.5e-06 mol s^-1 g^-1
Homo sapiens: glucuronosyltransferase (EC 2.4.1.17), UGT1A1 (Q5DT03). Source: Human UDP-glucuronosyltransferase 1A1 is the primary enzyme responsible for the N-glucuronidation of N-hydroxy-PhIP in vitro (PMID 15310245).
  UDPglucuronate + N-Hydroxyamino-1-methyl-6-phenylimidazo(4,5-b)pyridine => N-Hydroxyamino-1-methyl-6-phenylimidazo(4,5-b)pyridine-N3-glucuronide; tissue liver; rate law Michaelis-Menten; recombinant; pH 7.5, 37 °C; concentration(N-Hydroxyamino-1-methyl-6-phenylimidazo(4,5-b)pyridine) 5e-07 to 0.0005 M, Km(N-Hydroxyamino-1-methyl-6-phenylimidazo(4,5-b)pyridine-N3-glucuronide) 5.2e-05 M, kcat 0.2433 s^-1, Vmax 4.333e-06 mol s^-1 g^-1